Pathway figure: EET- or sEHI-mediated antihyperalgesia occurs through 2 distinct mechanisms
Paper: Soluble epoxide hydrolase and epoxyeicosatrienoic acids modulate two distinct analgesic pathways. Bora Inceoglu, et al. Proc Natl Acad Sci U S A. 2008 Dec 2;105(48):18901-18906. PMC2596245, F3
Automatic matches of the figure's words to Homo sapiens gene names (unchecked): TES, LOX, TSPO

Caption: EET- or sEHI-mediated antihyperalgesia occurs through 2 distinct mechanisms. Several cytochrome P450 family enzymes naturally produce EETs by oxidation of the unsaturated bonds of arachidonic acid to result in 4 regioisomers with pleiotropic biological activities. These are degraded by sEH, which introduces a water molecule opening the epoxide moieties to their corresponding diols or DHETs. The DHETs are widely assumed to be less active. EETs have little effect on the expression of the COX2 gene in normal animals but down-regulate induced COX2 possibly through an NF-κB-related pathway (). Thus, increased EETs can mimic antiinflammatory and analgesic effects of nonsteroidal antiinflammatory drugs but as transcriptional regulators rather than enzyme inhibitors. EETs also up-regulate StARD1 gene expression in the presence of elevated cAMP levels. The StARD1 gene expression leads to an acute increase in steroid/neurosteroid synthesis, which then results in analgesia through an agonistic activity on GABA channels. This results in analgesia in both inflammatory and neuropathic pain states. Paradoxically, COX2 that is repressed by EETs is responsible for producing prostaglandins that through EP receptor activation lead to a rapid rise in intracellular cAMP levels, which appear important for EET-mediated analgesia. The dashed arrows indicate the novel, hypothesized steps in this cascade.
